Data on one enzyme class from the literature (BRENDA)

Function in Capsicum annuum: metabolism (the expression of zeta-carotene desaturase paralles plastid terminal oxidase (PTOX, quinol:oxygen oxidoreductase) and zeta-carotene desaturase. The three genes are expressed when carotinoid biosynthesis is enhanced during fruit ripening) [Josse 2000]
Expression in Capsicum annuum: up-regulated (the expression of zeta-carotene desaturase paralles plastid terminal oxidase (PTOX, quinol:oxygen oxidoreductase) and zeta-carotene desaturase. The three genes are expressed when carotinoid biosynthesis is enhanced during fruit ripening) [Josse 2000]

Function in Solanum lycopersicum: metabolism (the expression of zeta-carotene desaturase paralles plastid terminal oxidase (PTOX, quinol:oxygen oxidoreductase) and zeta-carotene desaturase. The three genes are expressed when carotinoid biosynthesis is enhanced during fruit ripening. Tomato ghost mutant with impaired plastid terminal oxidase accumulate phytoene in leaves and fruits) [Josse 2000]
Expression in Solanum lycopersicum: up-regulated (the expression of zeta-carotene desaturase paralles plastid terminal oxidase (PTOX, quinol:oxygen oxidoreductase) and zeta-carotene desaturase. The three genes are expressed when carotinoid biosynthesis is enhanced during fruit ripening. Tomato ghost mutant with impaired plastid terminal oxidase accumulate phytoene in leaves and fruits) [Josse 2000]

Enzyme: EC 1.14.99.30: carotene 7,8-desaturase.

References:
[Josse 2000] Josse, E.M.; Simkin, A.J.; Gaffé, J.; Labouré, A.M.; Kuntz, M.; Carol, P. A plastid terminal oxidase associated with carotenoid desaturation during chromoplast differentiation (2000), Plant Physiol., 123, 1427-1436.